HCA4 (SGD:S000003570)
Organism: Saccharomyces cerevisiae S288C
Type: Gene Ontology causal activity model

Annotated activities:
- HCA4 has ATP-dependent activity, acting on RNA [direct assay: PMID 23153376]
- HCA4 has RNA helicase activity [direct assay: PMID 23153376]
- HCA4 acts in rRNA processing [mutant phenotype: PMID 16209945]
Other statements:
- HCA4 (part of small-subunit processome) [mutant phenotype: PMID 24357410]